Th17 inflammatory profile in the antisynthetase syndrome
Anti-Aminoacyl Transfer-RNA-Synthetases (Anti-tRNA) Autoantibodies Associated with Interstitial Lung Disease: Pulmonary Disease Progression has a Persistent Elevation of the Th17 Cytokine Profile. Espiridión Ramos-Martinez, et al. J Clin Med. 2020 May;9(5):1356. PMC7290669, F4

Th17 inflammatory profile in the antisynthetase syndrome. Proposed pathophysiological pathway with the integration of cytokines of the Th17 inflammatory profile (IL-1, IL-6, IL-17A, IL-18, IL-21, IL-22, IL-23 TGFβ, and TNF-α). The green arrows indicate stimulatory pathways and red arrows inhibitory stimuli.
